Relations of Homo sapiens 2-hydroxyphytanoyl-CoA(4-) in HumanCyc, through Pathway Commons
The pairs below are inferred automatically from reactions and complexes. Any citations are for those, not for the pair itself.

2-hydroxyphytanoyl-CoA(4-) is produced from 2-oxoglutarate(2-) [PMID 8954107, 9326940]; phytanoyl-CoA.